Target: SEMA3A
Organism: Homo sapiens
Identifier: Q14563
Protein name: Semaphorin-3A

Regulation collected from pathway and interaction resources:
1. Signalling regulators without a cited paper, each activates SEMA3A: GSK3B [Wang]
2. FOXA1 (Hepatocyte nuclear factor 3-alpha) regulates transcription of SEMA3A [PAZAR, ReMap, DoRothEA confidence B; PMID 21572391]

Intercellular roles and location: extracellular, intracellular, ligand, secreted